Various interactions between RABV proteins and interferon signaling pathway
The Immune Escape Strategy of Rabies Virus and Its Pathogenicity Mechanisms. Abraha Bahlbi Kiflu, et al. Viruses. 2024 Nov;16(11). PMC11598914, F2

The various interactions between RABV proteins and interferon signaling pathway. The IFN-signaling pathway is activated by RABV infection, whereas RABV utilizes its own proteins to suppress the IFN signaling pathway by interacting with key factors in IFN pathways. RABV P interacts directly with tyrosine-phosphorylated STAT (pY-STAT) to inhibit the expression of ISGs (interferon-stimulated genes) by affecting its localization and reducing its ability to bind to ISG promoters. P protein is also able to interact directly with TBK-1 (TANK-binding kinase-1) in a dose-dependent manner, inhibiting phosphorylation of the IRF3 (interferon regulatory factor 3). Moreover, the interaction between P and PML (promyelocytic leukemia) alters PML protein localization and the structure of PML-NBs (nuclear bodies), thereby regulating IFN-induced apoptosis. The encapsulation of RABV RNA by N protein protects viral RNA from getting recognized by RIG-I (retinoic acid–inducible gene I), which subsequently prevents RIG-I-mediated activation of the downstream IRF-3 pathway. Type-I IFN stimulation causes the M to shift toward activated pSTAT1 interaction, which improves the ability of P protein to engage with JAK1 to prevent pSTAT1 from activating and with pSTAT1 to restrain it in the cytoplasm [43]

Text mining of the figure suggests these Homo sapiens genes: IRF7, TBK1, IRF3, PML, STAT2, IRF9, STAT1, IRF1, ISG15
